Caption: (A) IPP and DMAPP are first formed from the mevalonate pathway. IPP and DMAPP are the substrates for isoprenyl disphosphate synthases (GPPS, FPPS, and GGPPS). IDSs produce isoprenyl diphosphates of varying lengths, depending on the number of IPP units added. Isoprenyl diphosphates (GPP, FPP, and GGPP) are themselves the substrates used by TPSs to make terpenes of various sizes. For example, monoterpene synthases produce monoterpenes, such as ocimene, from GPP. For illustration, (E,E)-α-farnesene is used as a representative sesquiterpene, and phytol as a diterpene. (B) Proposed biosynthetic pathway in H. melpomene. Reciprocal best BLAST hits are highlighted in bold. IDSs are in red and their products, isoprenyl diphosphates, in blue. BLAST, basic local alignment search tool; DMAPP, dimethylallyl diphosphate; FPP, farnesyl diphosphate; FPPS, farnesyl diphosphate synthase; GGPP, geranylgeranyl diphosphate; GGPPS, geranylgeranyl diphosphate synthase; GPP, geranyl diphosphate; GPPS, geranyl diphosphate synthase; IDS, isoprenyl diphosphate synthase; IPP, isopentenyl diphosphate; TPS, terpene synthase.
Paper: A novel terpene synthase controls differences in anti-aphrodisiac pheromone production between closely related Heliconius butterflies. Kathy Darragh, et al. PLoS Biol. 2021 Jan;19(1):e3001022. PMC7815096, F1
Pathway figure: Novel terpene synthase controls differences in anti-aphrodisiac pheromone production between closely related Heliconius butterflies
